NPHP3 (nephronophthisis 3 (adolescent))
Signalling relations curated in SPIKE. Organism: Homo sapiens.

Interacts with: NCK1 [PMID 17474147]; AHSA1 [PMID 17474147]; NCOA1 [PMID 17474147]; NPHP1 (IP) [PMID 16713569]; MTTP [PMID 17474147]